Organism: Homo sapiens
Source: UniProt keyword, keyword

Members (50):
1. ATP8B1, CABP2, CDC14A, CDH23, CLIC5, CLRN1, CLRN2, COCH, DIAPH1, ESPN, ESPNL, GJB2, GJB6, GRXCR1, GRXCR2, HOMER2, IKZF2, KCNQ4, LOXHD1, LRP2, MARVELD2, MYH1, MYO15A, MYO3A, MYO3B, MYO6, MYO7A, OTOA, OTOF, P2RX2, PCDH15, PJVK, PPIP5K2, RIPOR2, SLC17A8, SLC26A5, SLITRK6, STRC, STX4, TECTA, TMC1, TMEM63B, TOMT, TPRN, TSPEAR, UCN, USH1C, USH1G, USH2A, WHRN

Category: Hearing